MNXR148401: acyl-phosphate:D-hexose phosphotransferase

Reaction: an acyl phosphate (MNXM1999) + hexopyranose (MNXM727742) = Carboxylate (MNXM739615) + D-hexose phosphate (MNXM91164)
Not balanced or not checked.
Compounds:
- an acyl phosphate (MNXM1999; chebi:59918), CO5P*, charge -2, SMILES [*]C(=O)OP(=O)([O-])[O-]
- hexopyranose (MNXM727742; chebi:167473), C6H12O6, charge 0, SMILES OCC1OC(O)C(O)C(O)C1O
- Carboxylate (MNXM739615; keggC:C00060), CO2*, charge -1, SMILES [*]C(=O)[O-]
- D-hexose phosphate (MNXM91164; chebi:15965)
EC numbers: 2.7.1.61 (acyl-phosphate--hexose phosphotransferase)

The same reaction in each source database:
- KEGG R03841 (acyl-phosphate:D-hexose phosphotransferase): Acyl phosphate + D-Hexose <=> Carboxylate + D-Hexose phosphate
